MNXR172164: alcohol dehydrogenase (nicotinoprotein)

Reaction: 3-hydroxypropanal (MNXM1526) + 4-(hydroxylamino)-N,N-dimethylaniline (MNXM2616) = N,N-dimethyl-4-nitrosoaniline (MNXM2697) + propane-1,3-diol (MNXM2861)
Mass and charge balanced.
Compounds:
- 3-hydroxypropanal (MNXM1526; chebi:17871), C3H6O2, charge 0, SMILES O=CCCO
- 4-(hydroxylamino)-N,N-dimethylaniline (MNXM2616; chebi:59991), C8H12N2O, charge 0, SMILES CN(C)C1=CC=C(NO)C=C1
- N,N-dimethyl-4-nitrosoaniline (MNXM2697; chebi:59990), C8H10N2O, charge 0, SMILES CN(C)C1=CC=C(N=O)C=C1
- propane-1,3-diol (MNXM2861; chebi:16109), C3H8O2, charge 0, SMILES OCCCO
EC numbers: 1.1.99.36 (alcohol dehydrogenase (nicotinoprotein))

The same reaction in each source database:
- SABIO-RK 14274: 1,3-Propanediol + N,N-Dimethyl-4-nitrosoaniline = 3-Hydroxypropanal + 4-(Hydroxylamino)-N,N-dimethylaniline
